A KEGG ortholog group

Reactions catalysed
* Tetrahydrofolate + Formate + ATP <=> ADP + Orthophosphate + 10-Formyltetrahydrofolate (R00943)
* 5,10-Methylenetetrahydrofolate + NADP+ <=> 5,10-Methenyltetrahydrofolate + NADPH (R01220)
* 5,10-Methenyltetrahydrofolate + H2O <=> 10-Formyltetrahydrofolate + H+ (R01655)

Pathways
* One carbon pool by folate (map00670)
* Metabolic pathways (map01100)
* Microbial metabolism in diverse environments (map01120)
* Biosynthesis of cofactors (map01240)
* Folate transport and metabolism (map04981)

Modules
* C1-unit interconversion, eukaryotes (M00141)

Diseases
* Neural tube defects, folate-sensitive (H00262)
* Combined immunodeficiency and megaloblastic anemia with or without hyperhomocysteinemia (H02761)

Functional classification
* KEGG Orthology (KO) > Brite Hierarchies > Protein families: signaling and cellular processes > Exosome
* Enzymes > 1. Oxidoreductases > 1.5  Acting on the CH-NH group of donors > 1.5.1  With NAD+ or NADP+ as acceptor > 1.5.1.5  methylenetetrahydrofolate dehydrogenase (NADP+)
* Enzymes > 3. Hydrolases > 3.5  Acting on carbon-nitrogen bonds, other than peptide bonds > 3.5.4  In cyclic amidines > 3.5.4.9  methenyltetrahydrofolate cyclohydrolase
* Enzymes > 6. Ligases > 6.3  Forming carbon-nitrogen bonds > 6.3.4  Other carbon-nitrogen ligases > 6.3.4.3  formate---tetrahydrofolate ligase
* Exosome > Exosomal proteins > Exosomal proteins of other body fluids (saliva and urine)

Name of this ortholog: methylenetetrahydrofolate dehydrogenase (NADP+) / methenyltetrahydrofolate cyclohydrolase / formyltetrahydrofolate synthetase
KEGG ortholog K00288
Symbol: MTHFD
EC: 1.5.1.5, 3.5.4.9, 6.3.4.3

Genes in model organisms
* Homo sapiens (human): MTHFD1
* Mus musculus (house mouse): Mthfd1
* Drosophila melanogaster (fruit fly): pug
* Caenorhabditis elegans (nematode): K07E3.4
* Saccharomyces cerevisiae (budding yeast): MIS1, ADE3
* Rattus norvegicus (rat): Mthfd1, Mthfd1-ps1
* Danio rerio (zebrafish): mthfd1b, mthfd1a
* Schizosaccharomyces pombe (fission yeast): ade9, thf1

Cross-references
* GO: 0004488 0004477 0004329

References
* Hum DW et al. Primary structure of a human trifunctional enzyme. Isolation of a cDNA encoding methylenetetrahydrofolate dehydrogenase-methenyltetrahydrofolate cyclohydrolase-formyltetrahydrofolate synthetase. J Biol Chem 263:15946-50 (1988) PMID:3053686
* Brody LC et al. A polymorphism, R653Q, in the trifunctional enzyme methylenetetrahydrofolate dehydrogenase/methenyltetrahydrofolate cyclohydrolase/formyltetrahydrofolate synthetase is a maternal genetic risk factor for neural tube defects: report of the Birth Defects Research Group. Am J Hum Genet 71:1207-15 (2002) doi:10.1086/344213
